Possible Homo sapiens genes, matched automatically to the figure's text: SMURF1, MAP2K3, UBE2I, MEF2C, COPS5, TGIF1, MAPK14, STAMBPL1, TRAF6, CREBBP, PARD3, HNF4A, BTRC, CTNNB1, PRKAR1B, JUNB, SMURF2, RHOA, 100187907, ATF2, CD44, HGS, FNTA, JUND, CCND1, SKI, FOSB, VDR, ATF3, AR, ANAPC2, BRCA1, GRB2, PTK2, BCAR1, ROCK1, ARRB2, CRK, TGFBR3, SOS1

Caption: The protein at the arrow start denotes the upstream protein and the protein at the arrow end denotes the downstream protein. For clarity, the predicted bi-directions and the undetermined directions are not drawn.
Paper: A simple feature construction method for predicting upstream/downstream signal flow in human protein-protein interaction networks. Suyu Mei, et al. Sci Rep. 2015;5:17983. PMC4673612, Figure 4
Pathway figure: Simple feature construction method for predicting upstream/downstream signal flow in human protein-protein interaction networks
